SynGO synapse annotation of Kif3b
Organism: Mus musculus
Type: Gene Ontology causal activity model
Rationale: "Immunocytochemistry using cultured hippocampal neurons of Kif3b+/+ mice showed that KIF3B puncta were colocalized with APC and NR2A in dendritic shafts (Fig 1D) and in PSD95-positive spines (Fig 1E)." "Here, using mouse brain lysates, we found that NR2A was specifically immunoprecipitated by an anti-KIF3B antibody (Fig 1A), and KIF3A, KIF3B, and KAP3A were specifically immunoprecipitated by an anti-NR2A antibody (Fig 1B). These data suggested that KIF3A/KIF3B/KAP3 complex dominantly interacted with NR2A, rather than NR2B, proposing that KIF3B transports NR2A. We also found that KIF3B, KIF3A, KAP3A, NR2A, and PSD95 were all immunoprecipitated by an anti-APC antibody (Fig 1C), which suggested an interaction of these proteins with APC as a complex.". Experimental description: Results: "Immunoblotting of crude extracts of the Kif3b+/- mouse brains ..." anti-KIF3B polyclonal antibody (1:500, Takeda et al, 2000) (PMID:10725338)

Annotated activities:
1. activity of Kif3b [cell-based assay, confocal microscopy, direct assay, immunodetection assay: PMID 31746486]
   occurs in: postsynapse (part of glutamatergic synapse (part of hippocampal formation)) [PMID 31746486]

Gene products: Kif3b